Relations of Homo sapiens PCDHB12 in Comparative Toxicogenomics Database, through Pathway Commons

PCDHB12 is affected by BKM120 [PMID 36139627]; Licochalcone B [PMID 33647349]; N(alpha)-methyl-L-tryptophan [PMID 31054353]; acrylamide [PMID 32763439]; benzo[a]pyrene [PMID 22316170, 27901495]; butanal [PMID 26079696]; caffeine [PMID 35688186]; carbamazepine [PMID 25979313]; malathion [PMID 37047231]; nickel sulfate [PMID 22714537]; sotorasib [PMID 36139627]; sunitinib [PMID 31533062]; trametinib [PMID 36139627]; valproic acid [PMID 29154799].